Potential Pathways for Inositol 1,4,5-Trisphosphate (IP3) Degradation in Plants.The pathways are drawn on the basis of information from animal systems
Cell Signaling during Cold, Drought, and Salt Stress. Liming Xiong, et al. Plant Cell. 2002;14(Suppl):s165-s183. PMC151254, F3

Potential Pathways for Inositol 1,4,5-Trisphosphate (IP3) Degradation in Plants.The pathways are drawn on the basis of information from animal systems. FIERY1 inositol polyphosphate 1-phosphatase can hydrolyze Ins(1,4)P2 and Ins(1,3,4)P3. A potential pathway mediated by FIERY1 with direct hydrolysis of IP3 at the 1-position is also indicated (with a question mark). 5-phosphatase, inositol polyphosphate 5-phosphatase.
